Curated chemical-gene interactions, Comparative Toxicogenomics Database (part 5 of 5)
Organism: Rattus norvegicus

- NLGN1 protein inhibits the reaction [[lead acetate results in increased abundance of the compound] which results in increased negative regulation of dendritic spine development], in CA1 Region, Hippocampal, Neurons, Dendrites, Cells, Cultured (PMID 29476096)
- 2-aminoethoxydiphenyl borate inhibits the reaction [the compound results in increased negative regulation of endoplasmic reticulum calcium ion concentration], in Kidney Tubules, Proximal, Cells, Cultured (PMID 25921245)
- the compound results in increased negative regulation of endoplasmic reticulum calcium ion concentration, in Kidney Tubules, Proximal, Cells, Cultured (PMID 25921245)
- [lead acetate results in increased abundance of the compound] which results in increased negative regulation of long-term synaptic potentiation, in CA3 Region, Hippocampal, CA1 Region, Hippocampal (PMID 29476096)
- [lead acetate results in increased abundance of the compound] which results in increased negative regulation of synaptic vesicle clustering, in Hippocampus, Neurons, Synaptic Vesicles (PMID 35367965)
- [lead acetate results in increased abundance of the compound] which results in decreased neurogenesis, in CA1 Region, Hippocampal (PMID 33978298)
- Resveratrol inhibits the reaction [[lead acetate results in increased abundance of the compound] which results in decreased neurogenesis], in CA1 Region, Hippocampal (PMID 33978298)
- [lead acetate results in increased abundance of the compound] which results in increased neuron apoptotic process, in CA1 Region, Hippocampal, Neurons (PMID 33978298)
- Resveratrol inhibits the reaction [[lead acetate results in increased abundance of the compound] which results in increased neuron apoptotic process], in CA1 Region, Hippocampal, Neurons (PMID 33978298)
- HDAC4 protein affects the reaction [[lead acetate results in increased abundance of the compound] which results in decreased neuron projection], in PC12 Cells (PMID 33080273)
- HDAC4 protein affects the reaction [PPP1R12A protein affects the reaction [[lead acetate results in increased abundance of the compound] which results in decreased neuron projection]], in PC12 Cells (PMID 33080273)
- [lead acetate results in increased abundance of the compound] which results in decreased neuron projection, in PC12 Cells (PMID 33080273)
- LMK-235 inhibits the reaction [[lead acetate results in increased abundance of the compound] which results in decreased neuron projection], in PC12 Cells (PMID 33080273)
- PPP1R12A protein affects the reaction [[lead acetate results in increased abundance of the compound] which results in decreased neuron projection], in PC12 Cells (PMID 33080273)
- trichostatin A inhibits the reaction [[lead acetate results in increased abundance of the compound] which results in decreased neuron projection], in PC12 Cells (PMID 33080273)
- [HDAC1 protein co-treated with HDAC2 protein] inhibits the reaction [the compound results in decreased neuron projection development], in Hippocampus (PMID 29301062)
- HDAC2 affects the reaction [the compound results in decreased neuron projection development], in PC12 Cells (PMID 29301062)
- HDAC4 protein affects the reaction [[lead acetate results in increased abundance of the compound] which results in decreased neuron projection development], in PC12 Cells (PMID 33080273)
- HDAC4 protein inhibits the reaction [PPP1R12A protein affects the reaction [[lead acetate results in increased abundance of the compound] which results in decreased neuron projection development]], in PC12 Cells (PMID 33080273)
- [lead acetate results in increased abundance of the compound] inhibits the reaction [NGF protein results in increased neuron projection development], in PC12 Cells (PMID 39947421)
- [lead acetate results in increased abundance of the compound] which results in decreased neuron projection development, in PC12 Cells (PMID 33080273)
- the compound results in decreased neuron projection development, in PC12 Cells (PMID 29301062)
- LMK-235 inhibits the reaction [[lead acetate results in increased abundance of the compound] which results in decreased neuron projection development], in PC12 Cells (PMID 33080273)
- PPP1R12A protein affects the reaction [[lead acetate results in increased abundance of the compound] which results in decreased neuron projection development], in PC12 Cells (PMID 33080273)
- trichostatin A inhibits the reaction [[lead acetate results in increased abundance of the compound] which results in decreased neuron projection development], in PC12 Cells (PMID 33080273)
- trichostatin A inhibits the reaction [the compound results in decreased neuron projection development], in PC12 Cells (PMID 29301062)
- [lead acetate results in increased abundance of the compound] which affects nitric oxide metabolic process, in Serum (PMID 35752206)
- [[lead acetate results in increased abundance of the compound] which affects nitric oxide metabolic process] which results in increased abundance of Nitric Oxide, in Serum (PMID 35752206)
- [the compound co-treated with Cadmium co-treated with Mercury co-treated with Arsenic] affects nitric oxide metabolic process, in Liver (PMID 37676925)
- [[the compound co-treated with Cadmium co-treated with Mercury co-treated with Arsenic] affects nitric oxide metabolic process] which results in increased abundance of Nitric Oxide, in Liver (PMID 37676925)
- [Selenium co-treated with Zinc] inhibits the reaction [[[the compound co-treated with Cadmium co-treated with Mercury co-treated with Arsenic] affects nitric oxide metabolic process] which results in increased abundance of Nitric Oxide], in Liver (PMID 37676925)
- Selenium inhibits the reaction [[[the compound co-treated with Cadmium co-treated with Mercury co-treated with Arsenic] affects nitric oxide metabolic process] which results in increased abundance of Nitric Oxide], in Liver (PMID 37676925)
- Silybin inhibits the reaction [[[lead acetate results in increased abundance of the compound] which affects nitric oxide metabolic process] which results in increased abundance of Nitric Oxide], in Serum (PMID 35752206)
- Zinc inhibits the reaction [[[the compound co-treated with Cadmium co-treated with Mercury co-treated with Arsenic] affects nitric oxide metabolic process] which results in increased abundance of Nitric Oxide], in Liver (PMID 37676925)
- [lead acetate results in increased abundance of the compound] which results in decreased nuclear membrane organization, in Hippocampus, Neurons (PMID 30905827)
- [lead acetate results in increased abundance of the compound] which results in decreased nucleus organization, in Hippocampus, Neurons (PMID 30905827)
- the compound results in increased plasma membrane phospholipid scrambling, in Erythrocytes (PMID 21482638)
- [the compound results in increased plasma membrane phospholipid scrambling] which affects the localization of Phosphatidylserines, in Erythrocytes (PMID 21482638)
- 1,2-bis(2-aminophenoxy)ethane N,N,N',N'-tetraacetic acid acetoxymethyl ester inhibits the reaction [the compound results in increased positive regulation of apoptotic process], in Kidney Tubules, Proximal, Cells, Cultured (PMID 25921245)
- 2-aminoethoxydiphenyl borate inhibits the reaction [the compound results in increased positive regulation of apoptotic process], in Kidney Tubules, Proximal, Cells, Cultured (PMID 25921245)
- [Arsenic co-treated with Cadmium co-treated with the compound] results in increased positive regulation of apoptotic process, in Cerebellum, Astrocytes (PMID 20829427)
- [Arsenic co-treated with Cadmium co-treated with the compound] results in increased positive regulation of apoptotic process, in Cerebral Cortex, Astrocytes (PMID 20829427)
- the compound results in increased positive regulation of apoptotic process, in Kidney Tubules, Proximal, Cells, Cultured (PMID 25921245)
- [lead acetate results in increased abundance of the compound] which results in increased positive regulation of autophagy, in Hippocampus, Neurons, Autophagosomes (PMID 36652739)
- the compound results in increased positive regulation of cell death, in Leydig Cells, Cell Line (PMID 25981801)
- the compound results in decreased positive regulation of cell-matrix adhesion, in Sertoli Cells, Cells, Cultured (PMID 28829631)
- the compound results in increased positive regulation of endoplasmic reticulum stress-induced intrinsic apoptotic signaling pathway, in Placenta (PMID 24791885)
- the compound results in increased positive regulation of erythrocyte clearance, in Spleen (PMID 21482638)
- the compound results in increased positive regulation of histone H3-K9 acetylation, in PC12 Cells (PMID 29301062)
- the compound results in increased positive regulation of histone H3-K9 acetylation, in Hippocampus (PMID 29301062)
- [Arsenic co-treated with Cadmium co-treated with the compound] results in increased positive regulation of inflammatory response, in Cerebral Cortex (PMID 25288670)
- the compound results in increased positive regulation of inositol trisphosphate biosynthetic process, in Kidney Tubules, Proximal, Cells, Cultured (PMID 25921245)
- 1,2-bis(2-aminophenoxy)ethane N,N,N',N'-tetraacetic acid acetoxymethyl ester inhibits the reaction [the compound results in increased positive regulation of mitochondrial calcium ion concentration], in Kidney Tubules, Proximal, Cells, Cultured (PMID 25921245)
- 2-aminoethoxydiphenyl borate inhibits the reaction [the compound results in increased positive regulation of mitochondrial calcium ion concentration], in Kidney Tubules, Proximal, Cells, Cultured (PMID 25921245)
- the compound results in increased positive regulation of mitochondrial calcium ion concentration, in Kidney Tubules, Proximal, Cells, Cultured (PMID 25921245)
- DLD protein promotes the reaction [the compound results in decreased positive regulation of mitochondrial membrane potential], in Leydig Cells, Cell Line (PMID 25981801)
- the compound results in decreased positive regulation of mitochondrial membrane potential, in Leydig Cells, Cell Line (PMID 25981801)
- 2-(4-morpholinyl)-8-phenyl-4H-1-benzopyran-4-one inhibits the reaction [[lead acetate results in increased abundance of the compound] which results in increased positive regulation of neuron death], in Hippocampus, Neurons, Cells, Cultured (PMID 18353414)
- 2-bromo-12,13-dihydro-5-indolo(2,3-a)pyrrolo(3,4-c)carbazole-5,7(6H)-dione inhibits the reaction [[lead acetate results in increased abundance of the compound] which results in increased positive regulation of neuron death], in Hippocampus, Neurons, Cells, Cultured (PMID 18353414)
- [lead acetate results in increased abundance of the compound] which results in increased positive regulation of neuron death, in Hippocampus, Neurons, Cells, Cultured (PMID 18353414)
- Wortmannin inhibits the reaction [[lead acetate results in increased abundance of the compound] which results in increased positive regulation of neuron death], in Hippocampus, Neurons, Cells, Cultured (PMID 18353414)
- [the compound co-treated with Oxygen deficiency] results in increased positive regulation of organ growth, in Adrenal Glands (PMID 25268557)
- the compound results in decreased positive regulation of progesterone secretion, in Leydig Cells, Cell Line (PMID 25981801)
- [the compound co-treated with Oxygen deficiency] results in increased positive regulation of prostaglandin biosynthetic process, in Submandibular Gland (PMID 25268557)
- [[the compound co-treated with Oxygen deficiency] results in increased positive regulation of prostaglandin biosynthetic process] which results in increased abundance of Dinoprostone, in Submandibular Gland (PMID 25268557)
- the compound results in increased positive regulation of prostaglandin biosynthetic process, in Submandibular Gland (PMID 25268557)
- [the compound results in increased positive regulation of prostaglandin biosynthetic process] which results in increased abundance of Dinoprostone, in Submandibular Gland (PMID 25268557)
- 2-aminoethoxydiphenyl borate inhibits the reaction [the compound results in increased positive regulation of release of sequestered calcium ion into cytosol], in Kidney Tubules, Proximal, Cells, Cultured (PMID 25921245)
- the compound results in increased positive regulation of release of sequestered calcium ion into cytosol, in Kidney Tubules, Proximal, Cells, Cultured (PMID 25921245)
- Calcium promotes the reaction [the compound inhibits the reaction [[Calcium co-treated with Ryanodine] results in increased protein binding]], in Brain, Endoplasmic Reticulum (PMID 29170096)
- Calcium promotes the reaction [[the compound inhibits the reaction [[Calcium co-treated with Ryanodine] results in increased protein binding]] which affects regulation of ryanodine-sensitive calcium-release channel activity], in Brain, Endoplasmic Reticulum (PMID 29170096)
- Glutathione promotes the reaction [the compound inhibits the reaction [[Calcium co-treated with Ryanodine] results in increased protein binding]], in Brain, Endoplasmic Reticulum (PMID 29170096)
- Glutathione promotes the reaction [[the compound inhibits the reaction [[Calcium co-treated with Ryanodine] results in increased protein binding]] which affects regulation of ryanodine-sensitive calcium-release channel activity], in Brain, Endoplasmic Reticulum (PMID 29170096)
- the compound inhibits the reaction [[Calcium co-treated with Ryanodine] results in increased protein binding], in Brain, Endoplasmic Reticulum (PMID 29170096)
- the compound inhibits the reaction [[[Calcium co-treated with Ryanodine] results in increased protein binding] which affects regulation of ryanodine-sensitive calcium-release channel activity], in Brain, Endoplasmic Reticulum (PMID 29170096)
- the compound promotes the reaction [Calcium promotes the reaction [Ryanodine results in increased protein binding]], in Brain, Endoplasmic Reticulum (PMID 29170096)
- the compound promotes the reaction [[Calcium promotes the reaction [Ryanodine results in increased protein binding]] which affects regulation of ryanodine-sensitive calcium-release channel activity], in Brain, Endoplasmic Reticulum (PMID 29170096)
- Magnesium promotes the reaction [the compound inhibits the reaction [[Calcium co-treated with Ryanodine] results in increased protein binding]], in Brain, Endoplasmic Reticulum (PMID 29170096)
- Magnesium promotes the reaction [[the compound inhibits the reaction [[Calcium co-treated with Ryanodine] results in increased protein binding]] which affects regulation of ryanodine-sensitive calcium-release channel activity], in Brain, Endoplasmic Reticulum (PMID 29170096)
- [lead acetate results in increased abundance of the compound] which results in increased protein import into nucleus, in PC12 Cells (PMID 33080273)
- [[lead acetate results in increased abundance of the compound] which results in increased protein import into nucleus] which results in increased import of HDAC4 protein, in PC12 Cells (PMID 33080273)
- PPP1R12A protein affects the reaction [[[lead acetate results in increased abundance of the compound] which results in increased protein import into nucleus] which results in increased import of HDAC4 protein], in PC12 Cells (PMID 33080273)
- [lead acetate results in increased abundance of the compound] promotes the reaction [bafilomycin A1 results in increased protein lipidation], in Myocytes, Cardiac, Cell Line (PMID 33242459)
- [lead acetate results in increased abundance of the compound] which results in increased protein lipidation, in Myocytes, Cardiac, Cell Line (PMID 33242459)
- Ascorbic Acid inhibits the reaction [[lead acetate results in increased abundance of the compound] which results in increased protein oxidation], in Cerebellum, Synaptosomes (PMID 32407874)
- [lead acetate results in increased abundance of the compound] which results in increased protein oxidation, in Cerebellum, Synaptosomes (PMID 32407874)
- Ascorbic Acid inhibits the reaction [[[lead acetate results in increased abundance of the compound] which affects reactive nitrogen species metabolic process] which results in increased abundance of Reactive Nitrogen Species], in Cerebellum, Synaptosomes (PMID 32407874)
- [lead acetate results in increased abundance of the compound] which affects reactive nitrogen species metabolic process, in Cerebellum, Synaptosomes (PMID 32407874)
- [[lead acetate results in increased abundance of the compound] which affects reactive nitrogen species metabolic process] which results in increased abundance of Reactive Nitrogen Species, in Cerebellum, Synaptosomes (PMID 32407874)
- 2-tert-butylhydroquinone inhibits the reaction [[lead acetate results in increased abundance of the compound] which results in increased reactive oxygen species biosynthetic process], in Cerebral Cortex, Microglia, Cells, Cultured, Intracellular Space (PMID 30476502)
- [lead acetate results in increased abundance of the compound] which results in increased reactive oxygen species biosynthetic process, in Hippocampus, Neurons (PMID 30905827)
- [lead acetate results in increased abundance of the compound] which results in increased reactive oxygen species biosynthetic process, in Cerebral Cortex, Microglia, Cells, Cultured, Intracellular Space (PMID 30476502)
- NFE2L2 protein affects the reaction [[lead acetate results in increased abundance of the compound] which results in increased reactive oxygen species biosynthetic process], in Cerebral Cortex, Microglia, Cells, Cultured, Intracellular Space (PMID 30476502)
- Ascorbic Acid inhibits the reaction [[[lead acetate results in increased abundance of the compound] which affects reactive oxygen species metabolic process] which results in increased abundance of Reactive Oxygen Species], in Cerebellum, Synaptosomes (PMID 32407874)
- Deferoxamine inhibits the reaction [[[lead acetate results in increased abundance of the compound] which results in increased reactive oxygen species metabolic process] which results in increased abundance of Reactive Oxygen Species], in Cochlea, Spiral Ganglion, Neurons, Cells, Cultured (PMID 39276841)
- ferrostatin-1 inhibits the reaction [[[lead acetate results in increased abundance of the compound] which results in increased reactive oxygen species metabolic process] which results in increased abundance of Reactive Oxygen Species], in Cochlea, Spiral Ganglion, Neurons, Cells, Cultured (PMID 39276841)
- [lead acetate results in increased abundance of the compound] which affects reactive oxygen species metabolic process, in Cerebellum, Synaptosomes (PMID 32407874)
- [lead acetate results in increased abundance of the compound] which affects reactive oxygen species metabolic process, in Choroid Plexus, Epithelial Cells, Cell Line, Transformed (PMID 36642386)
- [[lead acetate results in increased abundance of the compound] which affects reactive oxygen species metabolic process] which results in increased abundance of Reactive Oxygen Species, in Cerebellum, Synaptosomes (PMID 32407874)
- [[lead acetate results in increased abundance of the compound] which affects reactive oxygen species metabolic process] which results in increased abundance of Reactive Oxygen Species, in Choroid Plexus, Epithelial Cells, Cell Line, Transformed (PMID 36642386)
- [lead acetate results in increased abundance of the compound] which results in increased reactive oxygen species metabolic process, in Cochlea, Spiral Ganglion, Neurons, Cells, Cultured (PMID 39276841)
- [[lead acetate results in increased abundance of the compound] which results in increased reactive oxygen species metabolic process] which results in increased abundance of Reactive Oxygen Species, in Cochlea, Spiral Ganglion, Neurons, Cells, Cultured (PMID 39276841)
- [Arsenic co-treated with Cadmium co-treated with the compound] results in decreased regulation of blood-brain barrier permeability, in Blood-Brain Barrier (PMID 20829427)
- Ascorbic Acid inhibits the reaction [[lead acetate results in increased abundance of the compound] which affects regulation of mitochondrial membrane potential], in Cerebellum, Mitochondria (PMID 32407874)
- [lead acetate results in increased abundance of the compound] which affects regulation of mitochondrial membrane potential, in Cerebellum, Mitochondria (PMID 32407874)
- [the compound co-treated with Tetrodotoxin] affects regulation of synaptic plasticity by chemical substance, in Hippocampus, Neurons, Cells, Cultured (PMID 29939358)
- [lead acetate results in increased abundance of the compound] which results in decreased response to environmental enrichment (PMID 35398025)
- [Ascorbic Acid co-treated with Zinc] inhibits the reaction [the compound results in increased response to oxidative stress], in Liver (PMID 20025841)
- Ascorbic Acid inhibits the reaction [the compound results in increased response to oxidative stress], in Liver (PMID 20025841)
- the compound affects response to oxidative stress, in Liver, Cell Line, Tumor (PMID 23578882)
- the compound results in increased response to oxidative stress, in Liver (PMID 20025841)
- the compound results in increased response to oxidative stress, in Hippocampus, Neurons (PMID 15336320)
- Proanthocyanidins inhibits the reaction [the compound results in increased response to oxidative stress], in Hippocampus, Neurons (PMID 15336320)
- Succimer inhibits the reaction [the compound results in increased response to oxidative stress], in Hippocampus, Neurons (PMID 15336320)
- Zinc inhibits the reaction [the compound results in increased response to oxidative stress], in Liver (PMID 20025841)
- [lead acetate results in increased abundance of the compound] which results in increased ribosome disassembly, in Hippocampus, Neurons (PMID 30905827)
- the compound affects RNA methylation, in Hippocampus, Neurons, Cells, Cultured (PMID 37269892)
- [the compound affects RNA methylation] which results in increased abundance of N-methyladenosine, in Hippocampus, Neurons, Cells, Cultured (PMID 37269892)
- the compound results in decreased sucrose alpha-glucosidase activity, in Intestines, Microvilli (PMID 16092086)
- [lead acetate results in increased abundance of the compound] which affects superoxide anion generation, in Brain (PMID 35398025)
- [[lead acetate results in increased abundance of the compound] which affects superoxide anion generation] which results in increased abundance of Superoxides, in Brain (PMID 35398025)
- the compound results in increased superoxide anion generation, in Aorta, Myocytes, Smooth Muscle, Cells, Cultured (PMID 25596430)
- MitoTEMPO inhibits the reaction [the compound results in increased superoxide anion generation], in Aorta, Myocytes, Smooth Muscle, Cells, Cultured (PMID 25596430)
- tempol inhibits the reaction [the compound results in increased superoxide anion generation], in Aorta, Myocytes, Smooth Muscle, Cells, Cultured (PMID 25596430)
- [Aluminum co-treated with the compound co-treated with Mercury co-treated with Manganese co-treated with Selenium co-treated with Zinc] results in decreased superoxide dismutase activity, in Cerebellum (PMID 37415728)
- [Aluminum co-treated with the compound co-treated with Mercury co-treated with Manganese co-treated with Selenium] results in decreased superoxide dismutase activity, in Cerebellum (PMID 37415728)
- [Aluminum co-treated with the compound co-treated with Mercury co-treated with Manganese] results in decreased superoxide dismutase activity, in Cerebellum (PMID 37415728)
- Grape Seed Proanthocyanidins inhibits the reaction [the compound results in decreased superoxide dismutase activity], in Lung (PMID 29630945)
- [lead acetate results in increased abundance of the compound] which results in decreased superoxide dismutase activity, in Brain (PMID 35398025)
- [lead acetate results in increased abundance of the compound] which results in decreased superoxide dismutase activity, in Serum (PMID 35752206)
- the compound results in decreased superoxide dismutase activity, in Lung (PMID 29630945)
- Silybin inhibits the reaction [[lead acetate results in increased abundance of the compound] which results in decreased superoxide dismutase activity], in Serum (PMID 35752206)
- 6,7-dihydroxyflavone inhibits the reaction [the compound results in decreased synaptic vesicle exocytosis], in CA1 Region, Hippocampal (PMID 29029315)
- the compound results in decreased synaptic vesicle exocytosis, in CA1 Region, Hippocampal (PMID 29029315)
- [Cadmium co-treated with the compound co-treated with Arsenic co-treated with Mercury co-treated with Chromium co-treated with Nickel] affects thyroid hormone metabolic process, in Serum (PMID 38797200)
- [[Cadmium co-treated with the compound co-treated with Arsenic co-treated with Mercury co-treated with Chromium co-treated with Nickel] affects thyroid hormone metabolic process] which affects the abundance of Thyroxine, in Serum (PMID 38797200)
- [[Cadmium co-treated with the compound co-treated with Arsenic co-treated with Mercury co-treated with Chromium co-treated with Nickel] affects thyroid hormone metabolic process] which affects the abundance of Triiodothyronine, in Serum (PMID 38797200)
- the compound affects thyroid hormone metabolic process, in Serum (PMID 33223335)
- [the compound affects thyroid hormone metabolic process] which results in decreased abundance of Triiodothyronine, in Serum (PMID 33223335)
- [the compound affects thyroid hormone metabolic process] which results in increased abundance of Thyroxine, in Serum (PMID 33223335)
- [Zinc co-treated with Copper co-treated with Manganese co-treated with Potassium Dichromate co-treated with Nickel co-treated with Cadmium co-treated with the compound co-treated with Mercury] affects thyroid hormone metabolic process, in Serum (PMID 30090589)
- [[Zinc co-treated with Copper co-treated with Manganese co-treated with Potassium Dichromate co-treated with Nickel co-treated with Cadmium co-treated with the compound co-treated with Mercury] affects thyroid hormone metabolic process] which results in increased abundance of Thyroxine, in Serum (PMID 30090589)
- [Cadmium affects transport across blood-brain barrier] which results in decreased transport of the compound, in Blood-Brain Barrier (PMID 36641952)
- [Mercury affects transport across blood-brain barrier] which results in decreased transport of the compound, in Blood-Brain Barrier (PMID 36641952)
- ferrostatin-1 inhibits the reaction [[lead acetate results in increased abundance of the compound] which results in increased transport across blood-cerebrospinal fluid barrier], in Choroid Plexus, Epithelial Cells, Cell Line, Transformed (PMID 36642386)
- [lead acetate results in increased abundance of the compound] which results in increased transport across blood-cerebrospinal fluid barrier, in Choroid Plexus, Epithelial Cells, Cell Line, Transformed (PMID 36642386)
- [lead acetate results in increased abundance of the compound] which affects zinc ion homeostasis, in Brain (PMID 35398025)
- [[lead acetate results in increased abundance of the compound] which affects zinc ion homeostasis] which results in increased abundance of Zinc, in Brain (PMID 35398025)

Compound: Lead (MeSH D007854)
